MNXR199768: reaction in the MetaNetX namespace

Reaction: malonyl-CoA + (3S)-3-hydroxy-4,4-dimethylbutanoyl-[ACPI domain within AprB PKS] + a holo ACPII domain within [AprB PKS] + H(+) = CO2 + (5S)-5-hydroxy-6,6-dimethyl-3-oxoheptanoyl-[ACPII domain within AprB PKS] + a holo ACPI domain within [AprB PKS] + CoA
Mass and charge balanced.

The same reaction in each source database:
- MetaCyc RXN-23076: (3S)-3-hydroxy-4,4-dimethylbutanoyl-[ACPI domain within AprB PKS] + malonyl-CoA + a holo ACPII domain within [AprB PKS] + H+ => (5S)-5-hydroxy-6,6-dimethyl-3-oxoheptanoyl-[ACPII domain within AprB PKS] + coenzyme A + CO2 + a holo ACPI domain within [AprB PKS]
